MOV10: innate immunity interactions
Curated in InnateDB. Organism: Homo sapiens.

Complex of 3 interactors (physical association). anti tag coimmunoprecipitation, epithelial cell, embryonic kidney cell line, PMID 22791714
Complex of 37 interactors (physical association). anti tag coimmunoprecipitation, epithelial cell, embryonic kidney cell line, PMID 21903422
EIF2C1 interacts with MOV10 (physical association). anti tag coimmunoprecipitation, epithelial cell, embryonic kidney cell line, PMID 22791714
MOV10 interacts with APOBEC3G (physical association). anti tag coimmunoprecipitation, epithelial cell, embryonic kidney cell line, PMID 22791714